Reaction: 2 a reduced ferredoxin [iron-sulfur] cluster (MNXM169) + 2 H(+) (MNXM1) + echinenone (MNXM3591) + O2 (MNXM735438) = 2 an oxidized ferredoxin [iron-sulfur] cluster (MNXM178) + 3'-hydroxyechinenone (MNXM734800) + H2O (WATER)
Mass and charge balanced.
Compounds:
- a reduced ferredoxin [iron-sulfur] cluster (MNXM169; metacycM:Reduced-ferredoxins), Fe2S2*8, charge 1, SMILES [*][*][Fe+2]1([*][*])[S-2][Fe+3]([*][*])([*][*])[S-2]1
- H(+) (MNXM1; mnx:PROTON), H, charge 1, SMILES [H+]
- echinenone (MNXM3591; chebi:4746), C40H54O, charge 0, SMILES CC1=C(/C=C/C(C)=C/C=C/C(C)=C/C=C/C=C(C)/C=C/C=C(C)/C=C/C2=C(C)C(=O)CCC2(C)C)C(C)(C)CCC1
- O2 (MNXM735438; chebi:15379), O2, charge 0, SMILES O=O
- an oxidized ferredoxin [iron-sulfur] cluster (MNXM178; metacycM:Oxidized-ferredoxins), Fe2S2*8, charge 2, SMILES [*][*][Fe+3]1([*][*])[S-2][Fe+3]([*][*])([*][*])[S-2]1
- 3'-hydroxyechinenone (MNXM734800; chebi:80214), C40H54O2, charge 0, SMILES CC1=C(/C=C/C(C)=C/C=C/C(C)=C/C=C/C=C(C)/C=C/C=C(C)/C=C/C2=C(C)C(=O)CCC2(C)C)C(C)(C)C[C@H](O)C1
- H2O (WATER; mnx:WATER), H2O, charge 0, SMILES [H]O[H]

The same reaction in each source database:
- KEGG: Echinenone + 2 Reduced ferredoxin + H+ + Oxygen <=> 3'-Hydroxyechinenone + 2 Oxidized ferredoxin + H2O

Names: echinenone,reduced ferredoxin [iron-sulfur] cluster:oxygen 3-oxidoreductase; beta-carotene 3-hydroxylase
EC numbers: 1.14.13.-; 1.14.15.24 (beta-carotene 3-hydroxylase)
Source identifiers: KEGG R07561
MetaNetX MNXR149977
